Ortholog: sugar-phosphatase
KEGG ortholog K02101
Symbol: araL
EC: 3.1.3.23

Functional classification:
* KEGG Orthology (KO) > Not Included in Pathway or Brite > Unclassified: metabolism > Enzymes with EC numbers
* Enzymes > 3. Hydrolases > 3.1  Acting on ester bonds > 3.1.3  Phosphoric-monoester hydrolases > 3.1.3.23  sugar-phosphatase

Genes in model organisms:
* Bacillus subtilis subsp. subtilis 168: araL

Cross-references:
* COG: COG0647
* GO: 0050308

References:
* Godinho LM and de Sa-Nogueira I. Characterization and regulation of a bacterial sugar phosphatase of the haloalkanoate dehalogenase superfamily, AraL, from Bacillus subtilis. FEBS J 278:2511-24 (2011) PMID:21575135
